FCGR2A: innate immunity interactions
Curated in InnateDB. Organism: Homo sapiens.

CD14 interacts with FCGR2A (physical association). fluorescent resonance energy transfer, monocyte, PMID 11745332
FCGR2A physically interacts with LYN (physical interaction). coimmunoprecipitation, neutrophil, blood, PMID 9268059; gst pull down, neutrophil, blood, PMID 9268059
PIK3R1 physically interacts with FCGR2A (physical interaction). gst pull down, neutrophil, blood, PMID 9268059; pull down, PMID 9268059
Phosphorylation of FCGR2A by LYN (phosphorylation; FCGR2A as enzyme target, LYN as enzyme). protein kinase assay, neutrophil, blood, PMID 9268059
Phosphorylation of FCGR2A by SYK (phosphorylation; FCGR2A as enzyme target, SYK as enzyme). protein kinase assay, neutrophil, blood, PMID 9268059
SYK physically interacts with FCGR2A (physical interaction). anti tag coimmunoprecipitation, fibroblast, kidney cell line, PMID 15136586; gst pull down, platelet, blood, PMID 8663460; gst pull down, neutrophil, blood, PMID 9268059; pull down, PMID 9268059